Organism: Macrococcoides caseolyticum (strain JCSC5402) (Macrococcus caseolyticus)

Sub-pathway: GMP from XMP (L-Gln route)
Step 1 of 1: GMP synthase [glutamine-hydrolyzing], gene guaA (MCCL_1941), UniProt B9E8Y0, EC 6.3.5.2
  XMP + L-glutamine + ATP + H2O = GMP + L-glutamate + AMP + diphosphate + 2 H(+) [RHEA:11680]
  Evidence for the pathway: by sequence model

Pathway: GMP biosynthesis (purine metabolism) in Macrococcoides caseolyticum (strain JCSC5402) (Macrococcus caseolyticus).
